Regulated entity: PCGF3
Type: protein
Organism: Homo sapiens
Identifier: Q3KNV8
Protein name: Polycomb group RING finger protein 3

Curated causal relations that act on it:
1. Ub:E2 (complex: E2 conjugating enzyme, Ubiquitin) up-regulates the activity of PCGF3 by ubiquitination.
  Evidence (PMID 34199813; Homo sapiens): The ubiquitination process is mediated sequentially by three classes of enzymes consisting of a Ub-activating enzyme E1, a Ub-conjugating enzyme E2, and a Ub ligase E3. Ub is first activated by E1 in an adenosine 5′-triphosphate (ATP)-dependent manner t